Pathway figure: NF-kB signaling pathway
Paper: Onco-Esthetics Dilemma: Is There a Role for Electrocosmetic-Medical Devices?. Beniamino Palmieri, et al. Front Oncol. 2020;10:528624. PMC7879986, F4
Text mining of the figure suggests these Homo sapiens genes: TNF, IL1A, IL1B, NFKBIA, NFKB1, NFKB2, REL, RELA, RELB

Caption: NF-kB signaling pathway. In resting cells, the dimeric transcription factor NF-kB, composed of p50 and p65, is sequestered in the cytosol, bound to the inhibitor I-kB. Stimulation by TNF-α or IL-1 induces activation of TAK1 kinase (step 1), leading to activation of the trimeric I-kB kinase (step 2a). Ionizing radiation and other stresses can directly activate I-kB kinase by an unknown mechanism (step 2b). Following phosphorylation of I-kB by I-kB kinase and binding of E3 ubiquitin ligase (step 3), polyubiquitination of I-kB (step 4) targets is for degradation by proteasomes (step 5). The removal of I-kB unmasks the nuclear-localization signals (NLS) in both subunits of NF-kB, allowing their translocation to the nucleus. Copyright 2011 Receptors and signal transduction Published by Technology. All rights reserved.
